Organism: Saccharomyces cerevisiae S288c
Source: YEASTRACT+
Targets: 445 genes: 0 with DNA binding evidence, 445 with expression evidence, 0 with both
Sign: positive means that the factor raises the gene's expression

Microarray analysis - WT vs TF Deletion (indirect evidence; Reimand 2010, PMID 20385592). Strain BY4741; S288C; R1158. Condition: Standard YPD conditions Dataset ewxtracted from The Longhorn Array Database (LAD). Transcription factor gene deletion. Genes negatively regulated (285):
YBR090C, RXT2, YBR096W, IFA38, RPL21A, ERV15, ROT2, PHO89, BIK1, CWH36, YCP4, POL4, PMP1, RIM1, RPS14A, MATALPHA2, YIH1, HMRA2, OST4, YDL221W, NHP2, ARF2, RPP1B, RPP1A, COX9,
RPS29B, TSC13, YDL011C, TPI1, RPS13, TVP15, MRPL1, YDR154C, UBC1, SDH4, CSN9, DIN7, PHM6, DPP1, ATP5, TIM11, PEP7, YDR355C, YPR1, UTP5, URH1, RPB7, MRP20, YDR417C, RPL12B,
RPS18A, GUK1, MRPL28, SMT3, SOM1, RPL12A, UTR4, HYP2, VMA3, SNU13, NTF2, SBH2, FIR1, ERG28, MEI4, HMF1, VTC1, GET2, PTC2, RPS26B, PDA1, SEC53, AGX1, RPL2A, BNA6,
KGD4, SOH1, MET13, RPS2, COQ8, MMS2, AGA2, RPL30, CGR1, RPS25A, ACB1, RME1, ERG25, GID10, PRP38, MRPL25, VOA1, CRH1, PCT1, YCH1, TRX2, NAS6, YGR266W, BGL2, ERV29,
COS8, RPL14B, RPL27A, RRF1, VMA10, BCD1, CPR2, MED6, VMA22, NOP10, FUR1, NSG1, SPL2, RPL42B, SOL3, SVP26, RPL40A, RPL16A, RPS24B, MMF1, CBR1, TIR3, BET1, SEC11, RFA3,
YJL152W, TIM17, RPE1, YJL118W, PHO86, PHS1, SYS1, PRE3, YJR018W, VPS55, YJR056C, TMH11, RPL43B, SOD1, ADO1, ILM1, HOM6, RPS4A, ACP1, YKL153W, CWP2, BUD2, SRX1, TOA2, TMA19,
SPC42, YKL033W-A, RPL14A, MET14, SHB17, RPS21A, PAM17, LOT6, TRX1, RPS0B, EMA19, BUD28, RFU1, LCL2, CCW12, YLR112W, TML25, YLR140W, SPE4, COQ9, CDC42, YLR230W, FAR10, SSP120, RPS28B,
SEC22, UBC12, ATG39, RPL26A, ATG33, ARC18, RPS29A, COX8, DIF1, GAB1, ATP18, CPR3, RPL6A, SML1, SUR7, OST6, ERV25, UBC7, RCH1, IMP2, TVP18, PKR1, IMP1, ERG2, RPL20A,
GFD1, CUE1, SCS7, GOT1, LIP1, YMR304C-A, SCW10, YNL208W, FPR1, YNL134C, TPM1, TOM7, RPL16B, RPL9B, YIP3, YNL043C, MRPS12, TRM112, YNR061C, RRP40, VPS68, RPL18A, COQ3, YPQ1, SPO21,
RPS15, RPP2A, MIM1, HTZ1, RPB11, IZH2, ERP4, ADE2, YOR186W, IRC13, ENV9, SRL1, YOR248W, TUM1, RDL1, TIM18, YOR331C, RPS12, YAH1, RBD2, CIN2, VMA11, RPL1A, RTC6, YPL182C,
SVS1, POC4, RPL33A, MGR2, EEB1, SEC62, GRX5, MRX11, EGD1, AIM45, YOP1, ERV2, RPL43A, YPR050C, NHP6A, FCY1, YPR063C, UBA3, VPS69, MET16, AIM2, BOL3, YAL045C, GCV3, SNC1,
AAR2, YBL070C, PRX1, CMC2, ECM13, RFS1, TIM54, ECM19, YER087C-A, YFL013W-A

Microarray analysis - WT vs TF Deletion (indirect evidence; Reimand 2010, PMID 20385592). Strain BY4741; S288C; R1158. Condition: Standard YPD conditions Dataset ewxtracted from The Longhorn Array Database (LAD). Transcription factor gene deletion. Genes positively regulated (160):
FES1, RTC2, SAT4, SYP1, YCR049C, NAT1, BSC1, COQ4, SSD1, CFT1, YDR341C, PKH3, SIT1, IRC7, YGL193C, BUD9, UTP8, HIP1, ZPR1, APL6, SSZ1, YHR217C, XBP1, RBH2, SAC1,
MAE1, DRS1, RAD5, FRE8, MNL2, KIN2, DIP2, TIS11, YLR152C, ASP3-1, YLR156W, ASP3-2, ASP3-3, YLR159W, ASP3-4, YLR161W, MDL1, FRE1, VPS34, YEF3, YSH1, YLR278C, GAS2, YLR345W, KAP95,
VPS33, UTP21, MAG2, CNA1, YRF1-4, ERO1, NAB6, WAR1, AMD1, PPZ1, SPT5, GIS4, ERB1, FET3, ILV2, STO1, MMT1, GYL1, DML1, TAF7, FAA4, TRM732, RSN1, HAS1, FET4,
YNL338W, CLA4, RIM21, CRS1, KEX2, KRE33, NMA111, DCP2, PMS1, MKS1, FKH2, COG5, YNL018C, FRE4, HRP1, MCH4, WSC3, NDJ1, HAL9, YOL075C, YOL036W, RRP6, PET127, EXO1, SHE4,
WHI2, ULS1, THI72, SEC63, TRE2, GCD1, BUD7, SCD5, MIP1, TYE7, YOR345C, MSC6, NDD1, ATF1, AMF1, RDR1, FRE3, FIT2, FRE5, PHR1, HSP82, NEW1, PCL8, RKM1, NAB3,
RTT10, SPT14, ATG29, GIP3, DBP1, RLM1, BRO1, GCR1, YPL073C, SSN3, SWI1, YPR012W, NTO1, SEC8, BET2, PIN4, YBR075W, MTR4, YDR170W-A, YDR210W-A, YGR038C-A, YJR027W, YLR035C-A, YLR256W-A, YNL054W-A,
YOL103W-B, YOR343W-A, YBL101W-A, YCL020W, YGR161W-A, YGR161W-B, YJR029W, YMR046C, YOR192C-B, YPR158W-B

Regulon: PGD1 regulon
Systematic name: YGL025C
Product: Pgd1p
